# The Resistin-like Molecule (RELM) Family (TC 9.B.329)

Transporter Classification Database family. Class 9: Incompletely Characterized Transport Systems; subclass 9.B: Putative transport proteins.

The Resistin-like Molecule (RELM) Family Vitamin A deficiency increases susceptibility to skin infection. Harris et al. 2019 showed that resistin-like molecule α (RELMα), a small secreted cysteine-rich protein, is expressed by epidermal keratinocytes and sebocytes and serves as an antimicrobial protein that is required for vitamin-A-dependent resistance to skin infection. RELMα is induced by microbiota colonization of the murine skin, is bactericidal in vitro, and protects against bacterial infection of the skin in vivo. RELMα expression requires dietary vitamin A and is induced by the therapeutic vitamin A analog isotretinoin, which protects against skin infection in a RELMα-dependent manner. The RELM family member Resistin was expressed in human skin, was induced by vitamin A analogs, and killed skin bacteria, indicating a conserved function for RELM proteins in skin innate immunity. These findings provide insight into how vitamin A promotes resistance to skin infection (Harris et al. 2019). This family may be distantly related to the Dermaseptin Family (1.C.52), and therefore part of the Cecropin Superfamily.